Polypeptide chain elongation in Rhodococcus opacus (strain B4)

Class: Protein biosynthesis

Member: Elongation factor P, gene efp (ROP_69260), UniProt C1B4I4
  Location: Cytoplasm
  Function: Involved in peptide bond synthesis. Stimulates efficient translation and peptide-bond synthesis on native or reconstituted 70S ribosomes in vitro. Probably functions indirectly by altering the affinity of the ribosome for aminoacyl-tRNA, thus increasing their reactivity as acceptors for peptidyl transferase.
  Evidence for the pathway: by sequence model
